hydroxysafflor yellow A
Mus musculus, Comparative Toxicogenomics Database, MeSH C085278

Interactions in context:
- hydroxysafflor yellow A inhibits the reaction [Dextran Sulfate results in increased activity of and results in increased cleavage of CASP1 protein] (PMID 37001609)
- hydroxysafflor yellow A inhibits the reaction [Ovalbumin results in increased expression of CAT protein] (PMID 37195255)
- hydroxysafflor yellow A inhibits the reaction [Dextran Sulfate results in decreased expression of CLDN1 protein] (PMID 37001609)
- hydroxysafflor yellow A inhibits the reaction [Ovalbumin results in decreased expression of FOXP3 protein] (PMID 37195255)
- hydroxysafflor yellow A inhibits the reaction [Dextran Sulfate results in increased cleavage of GSDMD protein] (PMID 37001609)
- hydroxysafflor yellow A inhibits the reaction [Dextran Sulfate results in increased expression of HK1 protein] (PMID 37001609)
- hydroxysafflor yellow A inhibits the reaction [Ovalbumin results in decreased expression of HMOX1 protein] (PMID 37195255)
- hydroxysafflor yellow A inhibits the reaction [Ovalbumin results in decreased expression of IL10 protein] (PMID 37195255)
- hydroxysafflor yellow A inhibits the reaction [Ovalbumin results in increased expression of IL13 protein] (PMID 37195255)
- hydroxysafflor yellow A inhibits the reaction [Ovalbumin results in increased expression of IL17A protein] (PMID 37195255)
- hydroxysafflor yellow A inhibits the reaction [Dextran Sulfate results in increased secretion of IL18 protein] (PMID 37001609)
- hydroxysafflor yellow A inhibits the reaction [Dextran Sulfate results in increased cleavage of IL1B protein] (PMID 37001609)
- hydroxysafflor yellow A inhibits the reaction [Dextran Sulfate results in increased secretion of IL1B protein] (PMID 37001609)
- hydroxysafflor yellow A inhibits the reaction [Ovalbumin results in increased expression of IL1B protein] (PMID 37195255)
- hydroxysafflor yellow A inhibits the reaction [Ovalbumin results in increased expression of IL4 protein] (PMID 37195255)
- hydroxysafflor yellow A inhibits the reaction [Ovalbumin results in increased expression of IL5 protein] (PMID 37195255)
- hydroxysafflor yellow A inhibits the reaction [Dextran Sulfate results in increased secretion of IL6 protein] (PMID 37001609)
- hydroxysafflor yellow A inhibits the reaction [Ovalbumin results in increased expression of IL6 protein] (PMID 37195255)
- hydroxysafflor yellow A inhibits the reaction [Dextran Sulfate results in increased activity of MPO protein] (PMID 37001609)
- hydroxysafflor yellow A inhibits the reaction [Ovalbumin results in increased expression of MPO protein] (PMID 37195255)
- hydroxysafflor yellow A inhibits the reaction [Ovalbumin results in decreased expression of NFE2L2 protein] (PMID 37195255)
- hydroxysafflor yellow A inhibits the reaction [Dextran Sulfate results in increased expression of NLRP3 protein] (PMID 37001609)
- hydroxysafflor yellow A inhibits the reaction [Dextran Sulfate results in decreased expression of OCLN protein] (PMID 37001609)
- hydroxysafflor yellow A inhibits the reaction [Ovalbumin results in increased expression of RORC protein] (PMID 37195255)
- hydroxysafflor yellow A inhibits the reaction [Ovalbumin results in increased expression of and results in increased phosphorylation of STAT3 protein] (PMID 37195255)
- hydroxysafflor yellow A inhibits the reaction [Dextran Sulfate results in increased secretion of TNF protein] (PMID 37001609)
- hydroxysafflor yellow A inhibits the reaction [Ovalbumin results in increased expression of TNF protein] (PMID 37195255)

Effects on cell and tissue processes:
- hydroxysafflor yellow A inhibits the reaction [[Ovalbumin results in increased detection of oxidative stress] which results in increased abundance of Malondialdehyde] (PMID 37195255)
- hydroxysafflor yellow A inhibits the reaction [Ovalbumin results in increased eosinophil migration], in Nose (PMID 37195255)
- hydroxysafflor yellow A inhibits the reaction [[Ovalbumin affects glutathione metabolic process] which results in decreased abundance of Glutathione] (PMID 37195255)
- hydroxysafflor yellow A inhibits the reaction [[Ovalbumin results in increased histamine secretion] which results in increased secretion of Histamine], in Serum (PMID 37195255)
- hydroxysafflor yellow A inhibits the reaction [Ovalbumin affects immunoglobulin production], in Serum (PMID 37195255)
- hydroxysafflor yellow A inhibits the reaction [Ovalbumin results in increased inflammatory response], in Lung (PMID 37195255)
- hydroxysafflor yellow A inhibits the reaction [Ovalbumin results in increased leukocyte migration], in Nose (PMID 37195255)
- hydroxysafflor yellow A inhibits the reaction [Dextran Sulfate results in increased leukocyte migration involved in inflammatory response], in Colon (PMID 37001609)
- hydroxysafflor yellow A inhibits the reaction [Ovalbumin results in increased lymphocyte migration], in Nose (PMID 37195255)
- hydroxysafflor yellow A inhibits the reaction [Ovalbumin affects monocyte homeostasis], in Nose (PMID 37195255)
